A drug

Properties:
- Formula: C13H18Br2N2O
- Exact mass: 375.9786
- Mol weight: 378.10

Efficacy:
- Expectorant, Mucolytic

Name of this drug: Ambroxol (INN)
KEGG drug D07442
Also called: Tabcin (TN)

Classification:
- Anatomical Therapeutic Chemical (ATC) classification > R RESPIRATORY SYSTEM > R02 THROAT PREPARATIONS > R02A THROAT PREPARATIONS > R02AD Anesthetics, local > R02AD05 Ambroxol
- Anatomical Therapeutic Chemical (ATC) classification > R RESPIRATORY SYSTEM > R05 COUGH AND COLD PREPARATIONS > R05C EXPECTORANTS, EXCL. COMBINATIONS WITH COUGH SUPPRESSANTS > R05CB Mucolytics > R05CB06 Ambroxol
- Risk category of Japanese OTC drugs > Second-class OTC drugs > Inorganic and organic chemicals > Ambroxol

Comment:
- Bromhexine derivative
- ATC code: R02AD05 R05CB06
- Chemical structure group: DG01073
- Product (DG01073): D01479<JP>

Cross-references:
- CAS: 18683-91-5
- PubChem: 51091773
- LigandBox: D07442
- J-GLOBAL: J13.659J
